Traf5: innate immunity interactions
Curated in InnateDB. Organism: Mus musculus.

- Traf5, Traf6, Birc2 and Ikbkg physically associate with Cd40 (physical association). anti bait coimmunoprecipitation, B cell, B-lymphoma cell line, PMID 20614026